Synthetic pathway for isobutanol production in C
Development of microorganisms for cellulose-biofuel consolidated bioprocessings: metabolic engineers’ tricks. Roberto Mazzoli. Comput Struct Biotechnol J. 2012;3:e201210007. PMC3962139, Figure 3

Synthetic pathway for isobutanol production in C. cellulolyticum []. Abbreviations: AlsS, B. subtilis a-acetolactate synthase; IlvC, E. coli acetohydroxyacid isomeroreductase; IlvD, E. coli dihydroxy acid dehydratase; KivD, L. lactis ketoacid decarboxylase; AdhA/YqhD E. coli and L. lactis alcohol dehydrogenases.
